Functional roles, each with the reactions it catalyses.

Superoxide dismutase [Cu-Zn] (EC 1.15.1.1)
  rxn00206: 2 H+ + 2 O2- => O2 + H2O2
Superoxide dismutase [Fe] (EC 1.15.1.1)
  rxn00206: 2 H+ + 2 O2- => O2 + H2O2
Superoxide dismutase [Mn] (EC 1.15.1.1)
  rxn00206: 2 H+ + 2 O2- => O2 + H2O2

The SEED subsystem above is Regulation of Oxidative Stress Response.
Class: Stress Response > Oxidative stress